NAD+ + (S)-3-Hydroxy-butanoyl-CoA = NADH + Acetoacetyl-CoA ( Lysine degradation )

Organism: Homo sapiens
Source: INOH (Pathway Commons 12) MI0029517

Steps:

Reaction 1: Oxidation/reduction
NADH + (S)-3-Hydroxy-butanoyl-CoA <=> NAD+ + Acetoacetyl-CoA
Compartment: cell
Catalyst: HADHA | ECHS1 | EHHADH
Follows, from another pathway: 2 Acetyl-CoA = CoA + Acetoacetyl-CoA ( Lysine degradation ); (S)-3-Hydroxy-butanoyl-CoA = Crotonoyl-CoA + H2O ( Lysine degradation )

Members (3): ECHS1, EHHADH, HADHA